putative colanic acid biosynthesis glycosyltransferase WcaC
KEGG ortholog K13684
Symbol: wcaC
EC: 2.4.-.-

[Pathways]
- Exopolysaccharide biosynthesis (map00543)

[Functional classification]
- KEGG Orthology (KO) > Brite Hierarchies > Protein families: metabolism > Glycosyltransferases
- Glycosyltransferases > Polysaccharide > Bacterial polysaccharide (excluding LPS)

[Genes in model organisms]
- Escherichia coli K-12 MG1655: wcaC

[Cross-references]
- COG: COG0438
- CAZy: GT4

[References]
- Stevenson G et al. Organization of the Escherichia coli K-12 gene cluster responsible for production of the extracellular polysaccharide colanic acid. J Bacteriol 178:4885-93 (1996) PMID:8759852
